Data on one enzyme class from the literature (BRENDA)

Wray, J.W.; Abeles, R.B. The methionine salvage pathway in Klebsiella pneumoniae and rat liver (1995), J. Biol. Chem., 270, 3147-3153.
Organisms: Klebsiella pneumoniae

Wang, H.; Pang, H.; Bartlam, M.; Rao, Z. Crystal Structure of Human E1 Enzyme and its Complex with a Substrate Analog Reveals the Mechanism of its Phosphatase/Enolase Activity (2005), J. Mol. Biol., 348, 917-926.
Organisms: Homo sapiens
Substrates and products: (1-oxo-heptyl)-phosphonic acid + H2O -> ? (substrate analog, in complex with MASA it sits in the cleft formed by the conserved residues in the active site)
Metals and ions: Mg2+ (three magnesium ions, one is buried in the active-site pocket in the interface between the two domains, where it serves as a cofactor for the enzyme activity. The other two are located on the surface of the molecule and are supposedly helpful for packing of crystals. Magnesium ions originate from the reservoir solution during crystallization and are absolutely required for the enzyme stability and activity)
Subunits: monomer
Storage: -80°C, 20 mM HEPES buffer, pH 7.5
Crystal structure: crystal structure to 1.7 A resolution of MASA and its complex with a substrate analog, by hanging-drop vapor-diffusion technique
Cloning: into the bacterial expression vector pET28a with a His tag on the C-terminus. Recombinant plasmid overexpressed in Escherichia coli strain BL21 (DE3)
Purification: by Ni2+-chelating affinity column, gel filtration and anion-exchange chromatography, more than 90% pure

Myers, R.W.; Wray, J.W.; Fish, S.; Abeles, R.H. Purification and characterization of an enzyme involved in oxidative carbon-carbon bond cleavage reactions in the methionine salvage pathway of Klebsiella pneumoniae (1993), J. Biol. Chem., 268, 24785-24791.
Organisms: Klebsiella pneumoniae, Klebsiella pneumoniae CG253
Substrates and products: 2,3-diketo-1-phosphohexane + H2O -> 2-ketopentanoate + formate + glyoxylate + butyrate (including two intermediates, 2-hydroxy-3-keto-1-phospho-1-hexene and 1,2-dihydroxy-3-keto-1-hexene) [Klebsiella pneumoniae, Klebsiella pneumoniae CG253]; 2-hydroxy-3-keto-1-phospho-1-hexene + H2O -> 2-ketopentanoate + formate + glyoxylate + butyrate [Klebsiella pneumoniae, Klebsiella pneumoniae CG253]
Metals and ions: Mg2+ (required for activity) [Klebsiella pneumoniae]
KM: 0.0071 mM for 2-hydroxy-3-keto-1-phospho-1-hexene [Klebsiella pneumoniae]; 0.077 mM for 2,3-Diketo-1-phosphohexane [Klebsiella pneumoniae]
Specific activity: 21 µmol/min/mg (purified enzyme by phenyl-Superose column) [Klebsiella pneumoniae]
Subunits: monomer [Klebsiella pneumoniae]
Molecular weight: 25500 Da (gel filtration) [Klebsiella pneumoniae]; 27000 Da (calculated from sequence) [Klebsiella pneumoniae]; 28300 Da (SDS-PAGE) [Klebsiella pneumoniae]
Purification: 100fold purified to homogeneity in 10% yield, SDS-PAGE, amino acid sequence analysis [Klebsiella pneumoniae]

Balakrishnan, R.; Frohlich, M.; Rahaim, P.T.; Backman, K.; Yocum, R.R. Appendix. Cloning and sequence of the gene encoding enzyme E-1 from the methionine salvage pathway of Klebsiella oxytoca (1993), J. Biol. Chem., 268, 24792-24795.
Organisms: Klebsiella oxytoca, Klebsiella oxytoca UNF932, Klebsiella pneumoniae, Klebsiella pneumoniae CG253
Specific activity: 0.001 µmol/min/mg (clone MM294, transformant DIOX1, DIOX3, DIOX4 and non-hybridizing isolate taken as a negative control) [Klebsiella oxytoca]; 0.00816 µmol/min/mg (UNF932 strain) [Klebsiella oxytoca]; 0.179 µmol/min/mg (clone MM294, transformant DIOX2) [Klebsiella oxytoca]
Molecular weight: 25620 Da (deduced from amino acid sequence) [Klebsiella pneumoniae]
Storage: -80°C, 50% glycerol [Klebsiella oxytoca]
Purification: gel filtration [Klebsiella pneumoniae, Klebsiella oxytoca]

Wang, H.; Pang, H.; Ding, Y.; Li, Y.; Wu, X.; Rao, Z. Purification, crystallization and preliminary X-ray diffraction analysis of human enolase-phosphatase E1 (2005), Acta Crystallogr. Sect. F, 61, 521-523.
Organisms: Homo sapiens
Crystal structure: by hanging drop vapour-diffusion method, to 1.7 A resolution, crystals belong to space group P212121, with unit-cell parameters a = 54.02 A, b = 57.55 A, c = 87.32 A
Cloning: into the bacterial expression vector pET28a with a His tag on the C-terminus. Recombinant plasmid overexpressed in Escherichia coli strain BL21 (DE3)
Purification: by Ni2+-chelating affinity column, gel filtration and anion-exchange chromatography, more than 90% pure

Zhang, Y.; Zhang, G.; Zhang, J.; Wang, X.; Wang, J. Mutagenesis of the enolase-phosphatase gene in Xanthomonas oryzae pv. oryzae affects growth on methylthioadenosine and in vivo S-adenosylmethionine pools (2009), Arch. Microbiol., 191, 773-783.
Organisms: Xanthomonas oryzae pv. oryzae
Function: metabolism (methionine salvage pathway)
Cloning: for genetic complementation

Zhang, Y.; Wang, T.; Yang, K.; Xu, J.; Ren, L.; Li, W.; Liu, W. Cerebral microvascular endothelial cell apoptosis after ischemia Role of enolase-phosphatase 1 activation and aci-reductone dioxygenase 1 translocation (2016), Front. Mol. Neurosci., 9, 79 .
Organisms: Rattus norvegicus
Function: physiological function (exposure of cultured brain microvascular endothelial cells to oxygen-glucose deprivation induced Enoph1 upregulation, which is accompanied by increased cell death and apoptosis. Knockdown of Enoph1 expression or overexpressing Enoph1 attenuates or potentiates oxygen-glucose deprivation-induced endothelial cell death, respectively. Enoph1 knockdown or overexpression results in a significant reduction or augmentation of reactive oxygen species generation, apoptosis-associated proteins and endoplasmic reticulum stress proteins in oxygen-glucose deprivation-treated endothelial cells. Oxygen-glucose deprivation upregulates the expression of Enoph1's downstream protein acireductone dioxygenase 1 and enhances its interaction with Enoph1)
Expression: up-regulated (focal cerebral ischemia induces Enoph1 mRNA and protein expression in ischemic hemispheric microvessels. Exposure of cultured brain microvascular endothelial cells to oxygen-glucose deprivation also induces Enoph1 upregulation)
Source tissue: brain; microvessel

Su, L.; Yang, K.; Li, S.; Liu, C.; Han, J.; Zhang, Y.; Xu, G. Enolase-phosphatase 1 as a novel potential malignant glioma indicator promotes cell proliferation and migration (2018), Oncol. Rep., 40, 2233-2241 .
Organisms: Homo sapiens
Source tissue: brain; glioma cell; U-251 cell
Application: medicine (compared with normal brain tissues, the level of Enoph1 is markedly increased in glioma tissues. The glioma pathological grade is positively associated with the expression level of Enoph1. Knockdown of Enoph1 expression with siRNA markedly reduces cell proliferation, and significantly decreases cell migration. Knockdown of Enoph1 promotes its downstream protein, acireductone dioxygenase 1, to shift from the nucleus to the cytoplasm of U251 glioma cells, while membrane type 1-matrix metalloproteinase expression is significantly downregulated compared with the control group)

Enzyme: EC 3.1.3.77: acireductone synthase.
KEGG pathways: Cysteine and methionine metabolism
BRENDA pathways: methionine metabolism
MetaCyc pathways: S-methyl-5-thio-alpha-D-ribose 1-phosphate degradation I
Wang 2005a, Protein: ENOPH1 (Q9UHY7)
Wang 2005a, Names used: enolase-phosphatase; MASA
Myers 1993, Protein: CG253 [Klebsiella pneumoniae, Klebsiella pneumoniae CG253]
Myers 1993, Names used: E-1 [Klebsiella pneumoniae]
Balakrishnan 1993, Names used: E-1 [Klebsiella pneumoniae, Klebsiella oxytoca]; enolase-phosphatase [Klebsiella pneumoniae, Klebsiella oxytoca]
Wang 2005b, Names used: enolase-phosphatase; MASA
Zhang 2009, Protein: mtnC (Q5H0Y0)
Zhang 2009, Names used: enolase-phosphatase
Zhang 2016, Protein: Enoph1 (Q5PPH0)
Zhang 2016, Names used: Enoph1